Mas-related G protein-coupled receptor member H
KEGG ortholog K22793
Symbol: MRGPRH

Genes in model organisms:
- Rattus norvegicus (rat): Mas1l
